An enzyme

[Reaction]
  (1,4-alpha-D-galacturonosyl)n+m + H2O = (1,4-alpha-D-galacturonosyl)n + (1,4-alpha-D-galacturonosyl)m

[Reactions in KEGG]
  Pectate + H2O <=> D-Galacturonate + Pectate (R01982)
  Pectate + H2O <=> Digalacturonate + Pectate (R02360)
  Pectic acid(n+1) + H2O <=> D-Galacturonate + Pectic acid(n) (R06201)
  Pectic acid(n+2) + H2O <=> G02614 + Pectic acid(n) (R06239)

[Substrates]
  (1,4-alpha-D-galacturonosyl)n+m; H2O

[Products]
  (1,4-alpha-D-galacturonosyl)n; (1,4-alpha-D-galacturonosyl)m

[Pathways]
  Pentose and glucuronate interconversions (map00040)
  Metabolic pathways (map01100)

This enzyme is endo-polygalacturonase.
EC 3.2.1.15
Class: Hydrolases > Glycosylases > Glycosidases, i.e. enzymes that hydrolyse O- and S-glycosyl compounds
Systematic name: (1->4)-alpha-D-galacturonan glycanohydrolase (endo-cleaving)
Also called: pectin depolymerase (ambiguous); pectinase (ambiguous); endopolygalacturonase; pectolase (ambiguous); pectin hydrolase (ambiguous); pectin polygalacturonase (ambiguous); polygalacturonase (ambiguous); poly-alpha-1,4-galacturonide glycanohydrolase (ambiguous); endogalacturonase; endo-D-galacturonase; poly(1,4-alpha-D-galacturonide) glycanohydrolase (ambiguous)

[Comment]
  The enzyme catalyses the random hydrolysis of (1->4)-alpha-D-galactosiduronic linkages in pectate and other galacturonans. Different forms of the enzyme have different tolerances to methyl esterification of the substrate.

[Orthologs]
  polygalacturonase (K01184): budding yeast PGU1; Arabidopsis AT1G05650, AT1G05660, AT1G65570, PGAZAT, AT2G43860, AT2G43870, AT2G43880, AT2G43890, QRT2, AT3G15720, ADPG1, AT3G59850, AT4G32370, AT4G32375, AT4G32380, AT4G35670, AT5G14650, AT5G17200, AT5G27530, AT5G39910, AT5G44830, AT5G44840

[History]
  EC 3.2.1.15 created 1961, modified 2019

[References]
  LINEWEAVER H and JANSEN EF. Pectic enzymes. Adv Enzymol Relat Subj Biochem 11:267-95 (1951) PMID:24540593
  McCREADY RM and SEEGMILLER CG. Action of pectic enzymes on oligogalacturonic acids and some of their derivatives. Arch Biochem Biophys 50:440-50 (1954) PMID:13159344
  PHAFF HJ and DEMAIN AL. The unienzymatic nature of yeast polygalacturonase. J Biol Chem 218:875-84 (1956) PMID:13295238
  DEUEL H and STUTZ E. Pectic substances and pectic enzymes. Adv Enzymol Relat Subj Biochem 20:341-82 (1958) PMID:13605988
  MILL PJ and TUTTOBELLO R. The pectic enzymes of Aspergillus niger. 2. Endopolygalacturonase. Biochem J 79:57-64 (1961) PMID:13770689
